Organism: Homo sapiens
Source: ICELLNET, functional category of intercellular communication
Parent category: receptor

Members (18):
CD160, HCST, KIR2DL5A, KIR2DL5B, KIR2DS1, KIR2DS2, KIR2DS4, KIR3DL1, KIR3DL2, KIR3DS1, KLRC1, KLRC2, KLRD1, KLRK1, LILRB1, LILRB2, LILRB4, VSIR

Category: hla recognition